alpha-naphthoflavone
Macaca mulatta, Comparative Toxicogenomics Database, MeSH C011512

Alpha-naphthoflavone results in decreased activity of protein:
- AHR (PMID 9707505)

Interactions in context:
- [alpha-naphthoflavone results in decreased activity of AHR protein] inhibits the reaction [Tetrachlorodibenzodioxin results in increased activity of CSK protein] (PMID 9707505)
